Organism: Pichia angusta (Yeast) (Hansenula polymorpha)

Member: Alpha,alpha-trehalose-phosphate synthase [UDP-forming], gene TPS1, UniProt O94213, EC 2.4.1.15
  D-glucose 6-phosphate + UDP-alpha-D-glucose = alpha,alpha-trehalose 6-phosphate + UDP + H(+) [RHEA:18889] PMID:10419968
  Evidence for the pathway: curator inference

Pathway: Carbohydrate biosynthesis in Pichia angusta (Yeast) (Hansenula polymorpha).
